Relations of Homo sapiens DNMT3A in Comparative Toxicogenomics Database, through Pathway Commons
This database curates links between chemicals and genes. Its gene-to-gene pairs are inferred by rule, often only because both genes are linked to the same chemical, so the cited papers may not show a direct effect.

DNMT3A changes the state of ERCC1; MSH2; OGG1; XRCC1.
DNMT3A controls expression of CDH1 [PMID 16887905]; ERCC1; JUN [PMID 20426865]; JUP [PMID 16887905]; MAPK1 [PMID 20426865]; MAPK3 [PMID 20426865]; MSH2; OGG1; PTGS2 [PMID 20426865]; TET2 [PMID 32105160]; XRCC1.
DNMT3A controls production of 5-(hydroxymethyl)cytosine [PMID 32105160].
DNMT3A has its expression controlled by E2F1 [PMID 24639330]; FGF2 [PMID 37664457].
DNMT3A has its state changed by CES1 [PMID 18499340, 19177197]; CYP1A1 [PMID 15720144, 20426865]; CYP1B1 [PMID 15720144, 15958554, 20426865]; SLC28A1 [PMID 19139132, 35066776].
DNMT3A is affected by (-)-epigallocatechin 3-gallate [PMID 25839702]; 17beta-estradiol [PMID 22952798, 30684530]; 2,2',4,4'-Tetrabromodiphenyl ether [PMID 31675489]; 2,3,7,8-tetrachlorodibenzodioxine [PMID 22197621]; 2,4,6-tribromophenol [PMID 31675489]; 4,4'-sulfonyldiphenol [PMID 31532523, 31601247, 32105160, 37834465]; 4-nonylphenol [PMID 23626723]; 4-tert-octylphenol [PMID 23626723]; 5-aza-2'-deoxycytidine [PMID 17991895, 18676679, 19177197, 19221000, 21771726, 22112500 and 2 more]; 5-azacytidine [PMID 35066776]; 9-cis-retinoic acid [PMID 34303791]; Arsenic Trioxide [PMID 12667347, 12679007, 17490527, 20416177, 20596618, 21176356 and 4 more]; Brodifacoum; Copper [PMID 34871762]; Difenacoum; FR900359 [PMID 37730182]; Flocoumafen; Glyphosate [PMID 26302742, 33512083, 33803994, 34542374]; L-methionine [PMID 31626383]; Resveratrol [PMID 22197621, 23593078, 26459286]; S-Adenosyl-L-methionine [PMID 22558281]; Salinomycin [PMID 19682730]; Vitamin E [PMID 19244175]; aflatoxin B1 [PMID 27153756, 30157460]; all-trans-retinoic acid [PMID 17273765, 21934132].
DNMT3A is affected by benzene [PMID 21325737]; benzo[a]pyrene [PMID 17879257, 27901495, 30157460, 34979192]; benzo[a]pyrene diol epoxide I [PMID 20426865]; bis(2-ethylhexyl) phthalate [PMID 25280772, 31163220]; bisphenol A [PMID 21827818, 21980460, 22109888, 22131059, 23535407, 25181051 and 20 more]; cadmium dichloride [PMID 22112500, 25448810, 34520792]; caffeine [PMID 35688186]; copper(II) sulfate [PMID 19549813]; coumarin [PMID 35688186]; curcumin [PMID 23593078]; cyclosporin A [PMID 27989131]; decabromodiphenyl ether [PMID 28597690]; desferrioxamine B [PMID 23483119]; disodium selenite [PMID 18676679, 37142062]; doxorubicin [PMID 29803840]; endosulfan [PMID 29054638, 35114330]; ethanol [PMID 35149083]; folic acid [PMID 17311948, 29986310]; formaldehyde [PMID 21745553]; fulvestrant [PMID 31601247, 34537452]; fumonisin B1 [PMID 24280379]; genistein [PMID 23593078]; guggulsterone [PMID 23593078]; hydrogen peroxide [PMID 27655674]; hydroquinone [PMID 22245671, 27979589, 31899212, 34612549].
DNMT3A is affected by ibuprofen [PMID 29665328]; lead nitrate [PMID 24639330]; lead(0) [PMID 22272629]; methotrexate [PMID 24449571]; methylmercury chloride [PMID 33454822]; microcystin-LR [PMID 29518473]; ozone [PMID 35430440]; paraquat [PMID 31189234]; perfluorooctane-1-sulfonic acid [PMID 26178269, 31508952]; perfluorooctanoic acid [PMID 22425687, 26879310, 37834465]; poly(I:C) [PMID 34303791]; procyanidin B2 [PMID 25839702]; pterostilbene [PMID 26459286]; quartz [PMID 27917503]; silver molecular entity [PMID 29703973]; sodium arsenite [PMID 17107663, 19822182, 22952798, 24570342, 26409248, 26581878 and 4 more]; sulforaphane [PMID 30684530]; thimerosal [PMID 27188386]; tyrphostin AG 1478 [PMID 24639330]; urethane [PMID 28818685]; valproic acid [PMID 25979313, 28001369]; vorinostat [PMID 27188386]; withaferin A [PMID 23593078]; wortmannin [PMID 23626723].
DNMT3A is in a complex with BRCA1; MIR497; RARB; SPARC.